Regulon: NRG1 regulon (part 3 of 4)
Species: Candida albicans SC5314
Database: YEASTRACT+
Systematic name: C7_04230W_A
Product: Nrg1p
Targets: 6044 genes: 4 with DNA binding evidence, 6044 with expression evidence, 4 with both
Sign: positive means that the factor raises the gene's expression

CR_01170W_A, CR_01180W_A, CR_01220W_A, CR_01260W_A, CR_01280C_A, CR_01300W_A, CR_01320C_A, CR_01340W_A, CR_01350C_A, NNF1, CR_01370C_A, CR_01380W_A, CR_01410C_A, CR_01420W_A, GPI15, CR_01440C_A, CR_01490C_A, CR_01510C_A, CR_01530C_A, CR_01550C_A, CR_01560W_A, CR_01570W_A, CR_01600C_A, CR_01630C_A, ACU1,
CR_01670W_A, PRP24, CR_01710W_A, CR_01720W_A, CR_01770C_A, CR_01780W_A, CR_01790C_A, CR_01810C_A, CR_01820W_A, BIO4, BIO3, CR_01950W_A, CR_02030C_A, CR_02060W_A, CR_02100C_A, CR_02120C_A, FRK1, CR_02260C_A, CR_02270C_A, CR_02300C_A, CR_02340W_A, CR_02380C_A, CR_02390W_A, CR_02410W_A, CR_02420W_A,
CR_02430C_A, CR_02440W_A, CR_02460W_A, CR_02500W_A, CR_02510W_A, CR_02550C_A, CR_02570C_A, CR_02590C_A, NUE1, CR_02610C_A, CR_02620C_A, CR_02630C_A, CR_02670C_A, CR_02680W_A, CR_02690W_A, CR_02700W_A, CR_02770C_A, CR_02780W_A, CR_02800C_A, CR_02880W_A, CR_02890C_A, ATG13, CR_02930W_A, CR_02940C_A, MRP21,
CR_02960W_A, CR_02970C_A, CR_03000C_A, CR_03020C_A, DOM34, CR_03080C_A, CR_03110W_A, CR_03120W_A, CR_03130W_A, CR_03160W_A, CR_03180W_A, CR_03200C_A, CR_03220C_A, CR_03230W_A, CR_03240C_A, CR_03250C_A, CR_03260W_A, VHT1, CR_03300C_A, CR_03310C_A, CR_03330W_A, CR_03340C_A, CR_03350C_A, CR_03360W_A, CR_03400W_A,
CR_03410W_A, CR_03430W_A, CR_03440W_A, CR_03460W_A, CR_03470W_A, CR_03480W_A, CR_03510W_A, CR_03520C_A, CR_03530W_A, CR_03540W_A, CR_03560W_A, CR_03590C_A, CR_03600C_A, CR_03620C_A, CR_03640C_A, CR_03660C_A, CR_03670W_A, CR_03690W_A, CR_03700C_A, CR_03710C_A, CR_03730C_A, CR_03740C_A, CR_03760W_A, CR_03780C_A, CR_03840C_A,
CR_03860C_A, CR_03870W_A, TAF12L, CR_03930C_A, CR_03940W_A, CR_03950W_A, CR_03960C_A, CR_03980W_A, CR_04020C_A, SEC63, CR_04110W_A, CR_04120C_A, CR_04140W_A, CR_04150W_A, CR_04160C_A, CR_04170W_A, ARP5, CR_04220C_A, CR_04230W_A, CR_04240C_A, RON1, CR_04270C_A, CR_04280C_A, CR_04300W_A, CR_04310C_A,
CR_04330W_A, CR_04350C_A, CR_04370W_A, CR_04390C_A, CR_04400W_A, CR_04410W_A, CR_04450C_A, CR_04460C_A, CR_04490C_A, CR_04500C_A, CR_04560C_A, CR_04580W_A, CR_04600W_A, CR_04610C_A, CR_04620C_A, CR_04650W_A, CR_04680C_A, CR_04710W_A, INO80, CR_04730W_A, CR_04750W_A, CR_04760C_A, CR_04770C_A, CR_04820W_A, CR_04830C_A,
CR_04850C_A, CR_04860C_A, CR_04870C_A, CR_04880W_A, CR_04920W_A, CR_04940W_A, CR_04970C_A, CR_04980C_A, CIS305, CR_05010W_A, CR_05030W_A, BIR1, SAP155, CR_05130C_A, CR_05140W_A, CR_05150W_A, CR_05160C_A, CIS304, CR_05200C_A, CR_05210W_A, CR_05310W_A, CR_05330W_A, CR_05360C_A, CR_05440W_A, CR_05450C_A,
CR_05460W_A, CR_05480W_A, CR_05500C_A, CR_05540C_A, CR_05550C_A, CR_05560W_A, CR_05580C_A, CR_05640C_A, CR_05680C_A, CR_05700C_A, CR_05710C_A, MDM36, CR_05750W_A, CR_05760C_A, CR_05770W_A, CR_05800C_A, CR_05840W_A, CR_05860W_A, CR_05880W_A, VPS75, CR_05900W_A, CR_05910W_A, CR_05960W_A, CR_05970C_A, CR_05980W_A,
CR_06010W_A, CR_06020W_A, CR_06030C_A, CR_06040W_A, CR_06060W_A, CR_06070W_A, CR_06090W_A, CR_06100C_A, CR_06140W_A, CR_06170W_A, CR_06230W_A, CR_06250W_A, CR_06260W_A, CR_06270W_A, CR_06290C_A, CR_06310W_A, CR_06320C_A, CR_06330C_A, CR_06380C_A, CR_06430W_A, CR_06450W_A, HRD1, CR_06500C_A, CR_06510W_A, CR_06520C_A,
CR_06530W_A, CR_06550C_A, YBH3, CR_06570C_A, CR_06580W_A, CR_06620W_A, ICE2, CR_06650C_A, CR_06680C_A, CR_06690C_A, SPC97, CR_06770C_A, CR_06780W_A, CR_06790C_A, CR_06820W_A, CR_06840W_A, CR_06850C_A, CR_06870C_A, CR_06920W_A, CR_06930W_A, ORC5, CR_06970C_A, CR_06980W_A, CR_06990W_A, CR_07020W_A,
CR_07030C_A, CR_07080W_A, CR_07110C_A, CR_07120C_A, CR_07140C_A, CR_07160C_A, CR_07170W_A, CR_07190W_A, CR_07200W_A, CR_07220C_A, CR_07230W_A, CR_07250C_A, CR_07260C_A, CR_07300W_A, CR_07310W_A, CR_07320C_A, CR_07340C_A, CR_07350W_A, CR_07370W_A, CR_07460C_A, CR_07470W_A, CR_07480W_A, CR_07500W_A, SMB1, CR_07540C_A,
CR_07570W_A, FUN30, CR_07640C_A, CR_07660C_A, CR_07670W_A, CR_07680C_A, CR_07690W_A, CR_07700W_A, CR_07740W_A, DBP6, CR_07760W_A, CR_07780W_A, CR_07820W_A, CR_07830C_A, CR_07840C_A, CR_07850W_A, CR_07870W_A, CR_07910C_A, CR_07920W_A, CR_07940W_A, CR_08000C_A, CR_08040W_A, CR_08050C_A, CR_08080W_A, CR_08110W_A,
CR_08130W_A, CR_08170C_A, CR_08190W_A, CR_08200C_A, CR_08270W_A, CR_08280W_A, CR_08290W_A, CR_08300C_A, CR_08310C_A, CR_08330W_A, CR_08350W_A, CR_08380C_A, CR_08400C_A, CR_08410W_A, CR_08420W_A, CR_08430W_A, CR_08440W_A, CR_08450C_A, CR_08470W_A, CR_08480C_A, CR_08500W_A, CR_08520C_A, CR_08550W_A, UBC9, CR_08580C_A,
CR_08590W_A, CR_08610W_A, CR_08620C_A, CR_08640C_A, CR_08650C_A, CR_08670C_A, CR_08680C_A, CR_08710W_A, CR_08720W_A, CR_08740W_A, CR_08830W_A, CR_08880C_A, CR_08900C_A, CR_08920W_A, CR_08930C_A, CR_08940W_A, CR_08980C_A, SLP3, CR_09010C_A, CR_09040W_A, CR_09050C_A, CR_09060W_A, CR_09070C_A, CR_09090C_A, CR_09100C_A,
CR_09110C_A, CR_09140C_A, CR_09150W_A, CR_09190C_A, CR_09230C_A, CR_09240C_A, CR_09310W_A, CR_09330C_A, UBC7, CR_09390C_A, CR_09410W_A, CR_09440C_A, CR_09460C_A, PRP4, CR_09490W_A, CR_09500C_A, CR_09510C_A, STU2, CR_09530C_A, CR_09560C_A, CR_09570W_A, CR_09580C_A, CR_09590W_A, CR_09610C_A, CR_09620C_A,
CR_09640C_A, CR_09660W_A, CR_09670C_A, CR_09700W_A, CR_09740W_A, CR_09750C_A, CR_09800C_A, CR_09810W_A, CR_09830W_A, CR_09840C_A, GNP2, CR_09930W_A, CR_09940W_A, CR_09990W_A, CR_10000C_A, CR_10020C_A, CR_10040W_A, CR_10060W_A, CR_10120C_A, CR_10130W_A, CR_10140W_A, CR_10170C_A, CR_10180W_A, CR_10190C_A, CR_10200W_A,
CR_10230W_A, CR_10260W_A, CR_10280W_A, CR_10290C_A, CR_10310W_A, PPP1, CR_10380C_A, CR_10390W_A, CR_10400W_A, CR_10410C_A, CR_10420W_A, CR_10430C_A, CR_10440W_A, CR_10470C_A, CR_10500C_A, CR_10510W_A, CR_10530W_A, VPS3, CR_10600C_A, CR_10610C_A, BPL1, CR_10630W_A, CR_10640W_A, CR_10730C_A, CSM1,
CR_10750C_A, CR_10760C_A, CR_10770W_A, CR_10800C_A, CR_10810C_A, SMD1, CR_10830C_A, CSA1, CSA2, CSC25, CSE4, CSH1, CSH3, CSI2, CSM3, CSO99, CSP1, CSP2, CSP37, CSR1, CST20, CST5, CTA1, CTA2, CTA24,
CTA26, CTA3, CTA4, CTA6, CTA7, CTA8, CTA9, CTF1, CTF18, CTF5, CTF8, CTM1, CTN1, CTN3, CTP1, CTR1, CTR2, CUE5, CUP1, CUP2, CUP5, CUP9, CWC22, CWH41, CWH43,
CWH8, CWT1, CYB2, CYB5, CYC1, CYC3, CYK3, CYM1, CYP1, CYP5, CYR1, CYS3, CYS4, CYT1, CYT2, CZF1, DAC1, DAD1, DAD2, DAD3, DAD4, DAG7, DAK2, DAL1, DAL4,
DAL5, DAL52, DAL7, DAL8, DAL81, DAL9, DAM1, DAO1, DAO2, DAP1, DAP2, DBF2, DBF4, DBP2, DBP3, DBP5, DBP7, DBP8, DBR1, DCC1, DCG1, DCK1, DCK2, DCP2, DCR1,
DCW1, DDC1, DDI1, DDR48, DED1, DED81, DEF1, DEM1, DES1, DFG10, DFG16, DFG5, DFI1, DFR1, DHH1, DIE2, DIM1, DIP2, DIP5, DIT1, DIT2, DJP1, DLD1, DLD2, DLH1,
DNA2, DNM1, DOA1, DOA4, DOG1, DOS2, DOT1, DOT4, DOT5, DOT6, DPB2, DPB4, DPM1, DPM2, DPM3, DPP1, DPP2, DPP3, DPS1-1, DQD1, DRE2, DRG1, DRS1, DSE1, DSL1,
DTD2, DUG3, DUN1, DUO1, DUR1,2, DUR3, DUR32, DUR35, DUR4, DUR7, DUS4, DUT1, DYN1, EAF3, EAF6, EAF7, EAP1, EBP1, EBP7, ECE1, ECI1, ECM1, ECM14, ECM15, ECM17,
ECM18, ECM21, ECM22, ECM25, ECM29, ECM3, ECM33, ECM331, ECM38, ECM39, ECM4, ECM42, ECM7, EDC3, EFB1, EFG1, EFH1, EFT2, EGD1, EGD2, EHD3, EHT1, EIF4E, ELA1, ELC1,
ELF1, ELP3, EMC9, EMP24, EMP46, EMP70, ENA2, ENA21, END3, ENG1, ENO1, ENP1, ENP2, ENT3, EPL1, ERB1, ERD1, ERF1, ERG1, ERG10, ERG11, ERG12, ERG13, ERG2, ERG20,
ERG24, ERG25, ERG251, ERG26, ERG27, ERG28, ERG3, ERG4, ERG5, ERG6, ERG7, ERG8, ERG9, ERO1, ERP5, ERV1, ERV25, ERV29, ERV46, ESA1, ESC4, ESP1, ESS1, EST1, EST3,
ETR1, EXG2, EXM2, EXO1, EXO70, EXO84, FAA2, FAA2-1, FAA2-3, FAA21, FAA4, FAB1, FAD1, FAD2, FAD3, FAL1, FAR1, FAS1, FAS2, FAT1, FAV1, FAV2, FAV3, FBA1, FBP1,
FCA1, FCR1, FCR3, FCY2, FCY21, FCY23, FCY24, FDH1, FDH3, FEN1, FEN12, FESUR1, FET3, FET31, FET33, FET34, FET99, FGR10, FGR12, FGR13, FGR14, FGR15, FGR16, FGR17, FGR2,
FGR22, FGR23, FGR24, FGR27, FGR28, FGR29, FGR3, FGR32, FGR34, FGR38, FGR39, FGR41, FGR42, FGR43, FGR44, FGR46, FGR47, FGR50, FGR51, FGR6-1, FGR6-10, FGR6-3, FGR6-4, FHL1, FIG1,
FKH2, FLC1, FLC2, FLC3, FLO8, FLO9, FLU1, FMA1, FMO1, FMO2, FMP27, FMP45, FMT1, FOL1, FOX2, FOX3, FPG1, FRE10, FRE3, FRE30, FRE7, FRE9, FRP1, FRP2, FRP3,
FRP5, FRP6, FRS1, FRS2, FTH1, FTH2, FTR1, FTR2, FUM11, FUM12, FUN12, FUN31, FUR1, FUR4, FUS1, FYV5, FZO1, GAC2, GAD1, GAL1, GAL10, GAL102, GAL4, GAL7, GAP1,
GAP2, GAP4, GAP5, GAP6, GAR1, GAT1, GBP2, GCA1, GCA2, GCD1, GCD11, GCD2, GCD6, GCD7, GCF1, GCN1, GCN2, GCN20, GCN3, GCN4, GCN5, GCR3, GCS1, GCV1, GCV2,
GCV3, GCY1, GDA1, GDB1, GDE1, GDH2, GDH3, GDI1, GDS1, GDT1, GEA2, GEF2, GFA1, GGA2, GIG1, GIM5, GIN1, GIN4, GIR2, GIS2, GIT1, GIT2, GIT3, GIT4, GLC3,
GLC7, GLE1, GLE2, GLG2, GLK1, GLK4, GLN1, GLN3, GLN4, GLO1, GLO2, GLO3, GLR1, GLT1, GLX3, GLY1, GNA1, GND1, GNP1, GNP3, GOA1, GOR1, GPA2, GPD1, GPD2,
GPH1, GPI1, GPI13, GPI19, GPI2, GPI7, GPI8, GPM1, GPM2, GPR1, GPT1, GPX1, GPX2, GPX3, GRE2, GRE3, GRF10, GRP1, GRP2, GRR1, GRS1, GRX1, GRX3, GSC1, GSG1,
GSH2, GSL1, GSL2, GSP1, GST1, GST2, GST3, GSY1, GTR1, GTT1, GTT11, GTT12, GTT13, GUA1, GUK1, GUP1, GUS1, GUT1, GUT2, GVP36, GWT1, GYP1, GYP2, GYP5, GYP7,
GYP8, GZF3, HAC1, HAK1, HAL21, HAL22, HAL9, HAM1, HAP2, HAP3, HAP31, HAP41, HAP42, HAP43, HAP5, HAS1, HAT1, HAT2, HBR1, HBR2, HBR3, HCA4, HCH1, HCM1, HCR1,
HDA1, HEM1, HEM13, HEM14, HEM15, HEM2, HEM3, HEM4, HET1, HEX1, HEX3, HFL1, HFL2, HGC1, HGH1, HGT1, HGT10, HGT12, HGT13, HGT14, HGT16, HGT17, HGT18, HGT19, HGT2,
HGT20, HGT3, HGT4, HGT5, HGT6, HGT7, HGT8, HGT9, HHF1, HHF22, HHO1, HHT1, HHT2, HHT21, HIP1, HIR1, HIS1, HIS3, HIS4, HIS5, HIS7, HIT1, HLJ1, HMG1, HMI1,
HMO1, HMS1, HMT1, HMX1, HNM1, BIO5, HNM4, HNT1, HNT2, HOC1, HOF1, HOG1, HOL2, HOL4, HOM2, HOM3, HOM6, HOS1, HOS2, HOS3, HPA2, HPC2, HPD1, HPT1, HRK1,
HRQ2, HRR25, HRT1, HRT2, HSE1, HSK3, HSL1, HSM3, HSP104, HSP12, HSP21, HSP30, HSP31, HSP60, HSP70, HSP78, HSP90, HST1, HST2, HST3, HST6, HST7, HSX11, HTA1, HTA2,
HTA3, HTB1, HTS1, HUT1, HWP1, HWP2, HXK1, HXK2, HXT5, HYM1, HYR1, HYR3, HYR4, HYS2, HYU1, IAH1, ICL1, IDH1, IDH2, IDI1, IDP1, IDP2, IFA14, IFA21, IFA4,
IFD3, IFD6, IFE1, IFE2, IFF11, IFF4, IFF5, IFF6, IFF8, IFF9, IFG3, IFH1, IFI3, IFK2, IFM1, IFM3, IFR1, IFR2, IFU5, IHD1, IHD2, ILS1, ILV1, ILV2, ILV3,
ILV5, ILV6, IME2, IMG2, IMH3, IML1, IML2, IMP1, IMP2, IMP4, INN1, INO1, INO2, INO4, INP51, INT1, IPK1, IPK2, IPL1, IPP1, IPT1, IQG1, IRA2, IRE1, IRO1,
IRR1, IRS4, ISA1, ISA2, ISC1, ISN1, IST1, IST2, ISU1, ISW2, ISY1, ITR1, JAB1, JEM1, JEN1, JEN2, JIP5, KAP120, KAR2, KAR3, KAR4, KAR5, KAR9, KCH1, KCS1,
KEL1, KEM1, KEX2, KGD1, KGD2, KIC1, KIN2, KIN3, KIP1, KIP2, KIP3, KIP4, KIS1, KIS2, KNS1, KOG1, KRE1, KRE30, KRE5, KRE6, KRE62, KRE9, KRR1, KRS1, KSP1,
KSR1, KTI11, KTI12, KTR2, KTR4, LAB5, LAC1, LAG1, LAP3, LAP4, LAP41, LAS1, LAT1, LCB2, LCB4, LDG3, LEA1, LEM3, LEU1, LEU2, LEU3, LEU4, LEU42, LEU5, LHP1,
LHS1, LIG1, LIG4, LIP1, LIP10, LIP2, LIP3, LIP4, LIP5, LIP6, LIP7, LIP8, LIP9, LKH1, LMO1, LPD1, LPG20, LPI9, LPT1, LRG1, LRO1, LSC1, LSC2, LSM6, LSP1,
LTE1, LTP1, LTV1, LYP1, LYS1, LYS12, LYS14, LYS142, LYS143, LYS144, LYS2, LYS21, LYS22, LYS4, LYS5, LYS9, MAC1, MAD2, MAE1, MAF1, MAK16, MAK21, MAK32, MAK5, MAL2,
MAL31, MAM33, MAS1, MAS2, MBF1, MBP1, MCA1, MCD1, MCD4, MCI4, MCM1, MCM2, MCM3, MCM6, MCR1, MSC7, MCT1, MCU1, MDG1, MDH1, MDH1-1, MDH1-3, MDJ1, MDJ2, MDL1,
MDL2, MDM10, MDM34, MDN1, MDR1, MDS3, MEA1, MEC1, MEC3, MED1, MED10, MED11, MED14, MED15, MED16, MED17, MED18, MED19, MED20, MED21, MED22, MED3, MED4, MED5, MED7,
MED8, MED9, MEF2, MEP1, MEP2, MES1, MET1, MET10, MET13, MET14, MET15, MET16, MET18, MET2, MET28, MET3, MET4, MET6, MET8, MEU1, MEX67, MFA1, MFG1, MGE1, MGM101,
MHP1, MIA40, MID1, MIF2, MIG1, MIH1, MIM1, MIR1, MIS11, MIS12, MIT1, MKC1, MKK2, MLC1, MLH1, MLH3, MLP1, MLS1, MLT1, MMD1, MMS21, MMS22, MNL1, MNN1, MNN10,
MNN11, MNN12, MNN13, MNN14, MNN15, MNN2, MNN21, MNN22, MNN23, MNN24, MNN26, MNN4, MNN45, MNN9, MNR2, MNS1, MNT1, MNT2, MNT3, MNT4, MOB1, MOB2, MODF, MOH1, MON2,
MP65, MPH1, MPP10, C5_01700W_A, MPS1, MPT5, MRE11, MRF1, MRP17, MRP2, MRP20, MRP7, MRP8, MRPL10, MRPL19, MRPL27, MRPL3, MRPL33, MRPL37, MRPL40, MRPL6, MRPL8, MRPS9, MRR1, MRR2,
MRS2, MRS4, MRS7, MRT4, MRV1, MRV2, MRV3, MRV4, MRV5, MRV6, MRV8, MSB1, MSB2, MSF1, MSH2, MSH3, MSH6, MSI3, MSK1, MSM1, MSN4, MSN5, MSO1, MSS11, MSS116,
MSS4, MSS51, MST1, MSU1, MSW1, MTG1, MTG2, MTLA1, MTLA2, MTM1, MTO1, MTR10, MTR2, MTS1, MTW1, MUB1, MUC1, MUM2, MUP1, MUQ1, MVB12, MVD, MXR1, MYO1, MYO2,
MYO5, NAB3, NAD1, NAG1, NAG3, NAG4, NAG6, NAM2, NAM7, NAN1, NAP1, NAR1, NAT2, NAT4, NAT5, NBN1, NBP2, NBP35, NCB2, NCE102, NCE103, NCE4, NCP1, NCR1, NCS2,
NDE1, NDH51, NDT80, NEP1, NGG1, NGT1, NHP2, NHP6A, NHX1, NIF3, NIK1, NIP1, NIP100, NIP7, NIT2, NIT3, NMA111, NMD3, NMD5, NMT1, NOC2, NOC4, NOG1, NOG2, NOP1,
NOP10, NOP13, NOP14, NOP15, NOP4, NOP5, NOP6, NOP8, NOT3, NOT4, NOT5, NPL3, NPL4, NPL6, NPR1, NPR2, NPT1, NRG1, NRG2, NRM1, NRP1, NSA1, NSP1, NTF2, NTG1,
NTH1, NUC2, NUF2, NUO1, NUO2, NUP, NUP159, NUP188, NUP49, NUP60, NUP82, NUP84, NUP85, OAC1, OBPA, OCA1, OCA6, OCH1, OFD1, OFI1, OFR1, OGG1, OLE1, OLE2, OP4,
OPI1, OPI3, OPT1, OPT2, OPT3, OPT4, OPT5, OPT6, OPT7, OPT8, OPY2, ORC1, ORC3, ORC4, ORF298, ORM1, OSH3, OSM1, OSM2, OST1, OXR1, OYE2, OYE22, OYE23, OYE32,
PAD1, PAM16, PAM17, PAM18, PAN1, PAN3, PAN6, PAP1, PBP2, PBR1, PBS2, PCD1, PCK1, PCL1, PCL2, PCL5, PCL7, PCT1, PDA1, PDB1, PDC11, PDC12, PDC2, PDE1, PDE2,
PDI1, PDK2, PDR16, PDR17, PDR6, PDS5, PDX1, PDX3, PEA2, PEL1, PEP1, PEP12, PEP3, PEP7, PEP8, PES1, PET100, PET127, PET9, PEX1, PEX11, PEX12, PEX13, PEX14, PEX17,
PEX19, PEX2, PEX22, PEX3, PEX4, PEX5, PEX6, PEX7, PEX8, PFK1, PFK2, PFK26, PFY1, PGA1, PGA10, PGA11, PGA12, PGA13, PGA14, PGA15, PGA16, PGA17, PGA18, PGA19, PGA22,
PGA23, PGA25, PGA26, PGA27, PGA28, PGA30, PGA31, PGA32, PGA33, PGA34, PGA37, PGA38, PGA39, PGA4, PGA41, PGA42, PGA43, PGA44, PGA45, PGA46, PGA48, PGA49, PGA5, PGA50, PGA52,
PGA53, PGA54, PGA55, PGA56, PGA57, PGA58, PGA59, PGA6, PGA60, PGA61, PGA62, PGA63, PGA7, PGI1, PGK1, PGM2, PHA2, PHB1, PHB2, PHHB, PHM5, PHM7, PHO100, PHO112, PHO113,
PHO114, PHO13, PHO15, PHO23, PHO4, PHO8, PHO81, PHO84, PHO85, PHO86, PHO87, PHO88, PHO89, PHO91, PHR1, PHR2, PHR3, PIF1, PIKA, PIL1, PIM1, PIN3, PIN4, PIR1, PIR32,
PKC1, PKH2, PKH3, PLB1, PLB2, PLB3, PLB4.5, PLB5, PLC1, PLC2, PLD1, PMA1, PMC1, PMI1, PMM1, PMR1, PMS1, PMT1, PMT2, PMT4, PMT5, PMT6, PNC1, PNG2, PNP1,
POB3, POL1, POL2, POL3, POL30, POL32, POL5, POL93, POM152, POP2, POP3, POP4, POR1, POS5, POT1, POT1-2, POX1, POX1-3, POX18, PPE1, PPG1, PPH21, PPH3, PPR1, PPS1,
PPT1, PPT2, PPZ1, PR26, PRA1, PRB1, PRC2, PRC3, PRD1, PRE1, PRE10, PRE2, PRE3, PRE5, PRE6, PRE8, PRE9, PRI2, PRK1, PRM1, PRM9, PRN1, PRN2, PRN3, PRN4,
PRO1, PRO2, PRO3, PRP13, PRP22, PRP3, PRP39, PRP42, PRP45, PRP5, PRP8, PRR2, PRS, PRS1, PRS5, PRT1, PRX1, PRY1, PSA2, PSD1, PSD2, PSF1, PSF2, PSF3, PSO2,
PSP1, PST1, PST2, PST3, PSY2, PTC1, PTC2, PTC4, PTC5, PTC6, PTC7, PTC8, PTH1, PTH2, PTK2, PTP1, PTP2, PTP3, PTR2, PTR22, PTR3, PUF3, PUP1, PUP2, PUP3,
PUS4, PUS7, PUT1, PUT2, PUT3, PUT4, PWP1, PWP2, PXA1, PXA2, PXP2, PYC2, PZF1, QCR2, QCR7, QCR8, QCR9, QDR1, QDR2, QDR3, RAC1, RAD1, RAD10, RAD14, RAD16,
RAD18, RAD2, RAD23, RAD3, RAD32, RAD50, RAD51, RAD52, RAD53, RAD54, RAD57, RAD59, RAD6, RAD7, RAD9, RAM1, RAM2, RAP1, RAS1, RAS2, RAT1, RAV2, RAX1, RAX2, RBD1,
RBE1, RBF1, RBK1, RBP1, RBR1, RBR2, RBR3, RBT1, RBT4, RBT5, RBT7, RCA1, RCE1, RFC3, RCH1, RCK2, RCL1, RCN1, RCT1, RCY1, RDH54, RDI1, REG1, REI1, REP1,
RER2, RET2, REV3, REX2, REX3, RFA1, RFA2, RFC1, RFC2, RFC4, RFC5, RFG1, RFX1, RFX2, RGA2, RGD1, RGD3, RGS2, RGT1, RHB1, RHD1, RHD2, RHD3, RHO1, RHO2,
RHO3, RHR2, RIA1, RIB1, RIB3, RIB4, RIB5, RIC1, RIM1, RIM101, RIM13, RIM15, RIM2, RIM20, RIM21, RIM8, RIM9, RIO2, RIP1, RIT1, RIX7, RKI1, RLI1, RLM1, RLP24,
RME1, RMP1, RMS1, RMT2, RNA1, RNH1, RNH35, RNR1, RNR21, RNR22, RNR3, RNY11, ROA1, ROB1, ROD1, ROM2, ROT1, ROT2, RPA12, RPA135, RPA190, RPA34, RPB11, RPB4, RPB7,
RPB8, RPC10, RPC11, RPC19, RPC31, RPC40, RPC53, RPD3, RPD31, RPF1, RPF2, RPG1A, RPL10, RPL10A, RPL11, RPL12, RPL13, RPL14, RPL15A, RPL16A, RPL17B, RPL18, RPL19A, RPL2, RPL20B,
RPL21A, RPL23A, RPL24A, RPL25, RPL27A, RPL28, RPL29, RPL3, RPL30, RPL32, RPL35, RPL37B, RPL38, RPL39, RPL40B, RPL42, RPL43A, RPL4B, RPL5, RPL6, RPL7, RPL82, RPL8B, RPL9B, RPM2,
RPN1, RPN10, RPN2, RPN3, RPN4, RPN5, RPN6, RPN7, RPN8, RPO21, RPO26, RPO41, RPP0, RPP1, RPP1A, RPP1B, RPP2A, RPP2B, RPR2, RPS1, RPS10, RPS12, RPS13, RPS14B, RPS15,
RPS16A, RPS17B, RPS18, RPS19A, RPS20, RPS21, RPS21B, RPS22A, RPS23A, RPS24, RPS25B, RPS26A, RPS27, RPS27A, RPS28B, RPS3, RPS30, RPS42, RPS4A, RPS5, RPS6A, RPS7A, RPS8A, RPS9B, RPT1,
RPT2, RPT4, RPT5, RPT6, RRD1, RRN11, RRN3, RRP15, RRP42, RRP6, RRP8, RRP9, RRS1, RSM22, RSN1, RSP5, RSR1, RTA2, RTA3, RTA4, RTF1, RTG1, RTG3, RTS1, RTT101,
RTT109, RUB1, RVB2, RVS161, RVS162, RVS167, RXT3, SAC1, SAC3, SAC6, SAC7, SAH1, SAL6, SAM2, SAM35, SAM37, SAM4, SAM50, SAM51, SAP1, SAP10, SAP2, SAP3, SAP30, SAP4,
SAP5, SAP6, SAP7, SAP8, SAP9, SAP98, SAP99, SAR1, SAS10, SAS2, SAS3, SBA1, SBP1, SCH9, SCL1, SCO1, SCP1, SCS7, SCT1, SCT2, SCW11, SCW4, SDA1, SDC1, SDH1,
SDH12, SDH2, SDH4, SDS22, SDS24, SEC1, SEC10, SEC12, SEC13, SEC14, SEC15, SEC18, SEC2, SEC20, SEC21, SEC22, SEC23, SEC24, SEC26, SEC27, SEC3, SEC34, SEC4, SEC5, SEC6,
SEC61, SEC62, SEC65, SEC7, SEC72, SEC8, SEC9, SEF1, SEF2, SEH1, SEN1, SEN15, SEN2, SEO1, SEP7, SER1, SER2, SER33, SES1, SET1, SET2, SET3, SET6, SFC1, SFH5,
SFI1, SFL1, SFL2, SFP1, SFT1, SFT2, SFU1, SGA1, SGD1, SGE1, SGO1, SGS1, SGT1, SGT2, SHA3, SHE3, SHE9, SHM1, SHM2, SHP1, SHY1, SIK1, SIM1, SIN3, SIP5,
SIR2, SIS1, SIT1, SIT4, SIW14, SIZ1, SKI2, SKI3, SKI8, SKN1, SKN2, SKN7, SKO1, SKP1, SLA1, SLA2, SLC1, SLD1, SLD5, SLF1, KER1, SLN1, SLP2, SLR1, SLU7,
SLY41, SMC1, SMC2, SMC3, SMC4, SMC5, SMC6, SMD2, SMD3, SMF12, SMF3, SMI1, SMI1B, SMM1, SMP2, SMP3, SMT3, SMX4, SNF1, SNF2, SNF4, SNF5, SNF7, SNG3, SNG4,
SNL1, SNM1, SNO1, SNP3, SNQ2, SNT1, SNU114, SNX4, SNZ1, SOD1, SOD2, SOD3, SOD4, SOD5, SOD6, SOF1, SOG2, SOH1, SOK1, SOL1, SOL3, SOU1, SOU2, SPA2, SPB1,
SPB4, SPC19, SPC2, SPC3, SPC34, SPC98, SPE1, SPE2, SPE3, SPF1, SPL1, SPO1, SPO11, SPO22, SPO7, SPO72, SPO75, SPP1, SPR1, SPR28, SPS20, SPT10, SPT14, SPT20, SPT23,
SPT3, SPT5, SPT6, SPT7, SRB1, SRB8, SRB9, SRD1, SRO77, SRP101, SRP40, SRP54, SRR1, SRT1, SRV2, SSA2, SSB1, SSC1, SSD1, SSF1, SSH1, SSK1, SSK2, SSN3, SSN6,
SSN8, SSO2, SSP96, SSR1, SST2, SSU1, SSU72, SSU81, SSY1, SSY5, SSZ1, STB3, STB5, STD1, STE11, STE13, STE18, STE2, STE23, STE24, STE3, STE4, STE50, STF2, STI1,
STN1, STP1, STP2, STP4, STR2, STT3, STT4, STV1, SUA71, SUA72, SUB2, SUC1, SUI1, SUI2, SUI3, SUL2, SUN41, SUP35, SUR2, SUR7, SUT1, SUV3, SVF1, SWC4, SWD1,
SWD2, SWD3, SWE1, SWI1, SWI4, SWI6, SWR1, SYG1, SYN8, SYS1, SYS3, TAC1, TAF14, TAF145, TAF19, TAF4, TAF60, TAL1, TAR1, TAZ1, TBF1, TBP1, TCC1, TCO89, TCP1,
TDH3, TEA1, TEC1, TEF1, TEF2, TEF4, TEL1, TEM1, TEN1, TEP1, TERT, TES1, TES15, TFA1, TFB3, TFC4, TFG1, TFP1, TFS1, TGL99, THG1, THI13, THI20, THI4, THI6,
THR1, THR4, THS1, TIF, TIF11, TIF3, TIF34, TIF35, TIF4631, TIF5, TIM10, TIM12, TIM13, TIM17, TIM21, TIM22, TIM23, TIM44, TIM50, TIM54, TIM8, TIM9, TIP1, TIP120, TIP20,
TIP41, TKL1, TLG2, TLO1, TLO10, TLO11, TLO13, TLO16, TLO34, TLO4, TLO5, TLO7, TLO8, TLO9, TMA19, TNA1, TOA2, TOK1, TOM1, TOM20, TOM22, TOM40, TOM6, TOM7, TOM70,
TOP1, TOP2, TOR1, TOS1, TOS4, TPD3, TPI1, TPK1, TPK2, TPM2, TPO2, TPO3, TPO4, TPO5, TPS1, TPS2, TPS3, TPT1, TRA1, TRK1, TRM1, TRM12, TRM2, TRM9, TRP1,
TRP2, TRP3, TRP4, TRP5, TRP99, TRR1, TRS20, TRS33, TRX1, TRX2, TRY2, TRY3, TRY4, TRY5, TRY6, TSC11, TSC2, TSM1, TSR1, TSR2, TTR1, TUB1, TUB2, TUB4, TUF1,
TUP1, TUS1, TVP18, TYE7, TYR1, TYS1, UAP1, UBA1, UBA2, UBA4, UBC15, UBC4, UBC8, UBI3, UBI4, UBP1, UBP13, UBP6, UBR1, UCF1, UEC1, UFE1, UGA1, UGA11, UGA2,
UGA3, UGA32, UGA33, UGA4, UGA6, UGP1, UGT51C1, ULP1, ULP2, ULP3, UME1, UME6, UME7, UPC2, URA1, URA2, URA3, URA4, URA5, URA6, URA7, URE2, URK1, USO1, USO5,
USO6, UTP13, UTP15, UTP18, UTP20, UTP21, UTP22, UTP4, UTP5, UTP8, UTP9, UTR2, VAC7, VAC8, VAM3, VAN1, VAS1, VCX1, VID21, VID27, VMA10, VMA11, VMA13, VMA2, VMA22,
VMA4, VMA5, VMA7, VMA8, VPH1, VPH2, VPS1, VPS11, VPS13, VPS15, VPS16, VPS17, VPS2, VPS20, VPS21, VPS22, VPS23, VPS24, VPS27, VPS28, VPS33, VPS34, VPS35, VPS36, VPS4,
VPS41, VPS51, VPS52, VPS53, VPS70, VPS8, VRG4, VRP1, VTC3, VTC4, VTI1, WAL1, WAR1, WBP1, WH11, WHI3, WOR1, WOR2, WOR3, WOR4, WRS1, WSC1, WSC2, WSC4, XKS1,
XOG1, XUT1, XYL2, YAE1, YAF9, YAH1, YAK1, YBL053, YBN5, YBP1, YCF1, YCG1, YCK2, YCP4, YCS4, YDC1, YDJ1, YEA4, YFH1, YHB1, YHB4, YHB5, YHM1, YHM2, YIM1,
YKE2, YKT6, YKU80, YMC1, YMC2, YME1, YML6, YMX6, YNK1, YOR1, YOX1, YPD1, YPS7, YPT1, YPT31, YPT52, YPT53, YPT7, YPT72, YRB1, YSA1, YST1, YTA6, YTH1, YTM1,
YUH2, YVC1, YVH1, YWP1, ZCF1, ZCF10, ZCF11, ZCF13, ZCF14, ZCF15, ZCF16, ZCF17, ZCF18, ZCF19, ZCF2, ZCF20, ZCF21, ZCF22, ZCF23, ZCF24, ZCF25, ZCF26, ZCF27, ZCF28, ZCF29,
ZCF3, ZCF30, ZCF31, ZCF32, ZCF35, ZCF38, ZCF39, ZCF4, ZCF5, ZCF6, ZCF7, ZCF8, ZCF9, ZDS1, ZFU2, ZNC1, ZPR1, ZRT101, ZRT2, ZSF1, ZUO1, ZWF1, C7_01770W_A, CR_01860W_A, C1_13530W_A,
C1_13150W_A, C4_06320C_A, CR_05040W_A, C2_02560W_A

RNA-seq analysis - WT vs TF Deletion (indirect evidence; PMID 36883818). Strain SC5314. Condition: Grown in RPMI + 10% FBS for 4 h at 37°C (hypha formation inducing conditions). Transcription factor gene deletion. Genes negatively regulated (1635):
AAF1, AAP1, ABD1, ACH1, ADAEC, ADH1, ADH2, ADH5, ADR1, AFG3, AGT1, AGE1, AGO1, AHP2, AHR1, ALD5, ALD6, ALG8, ALI1, ALK8, ALR1, ALS3, ALS6, ALS7, ALT1,
AMO2, AMS1, AOX1, AOX2, APG7, APL2, APL5, APN1, APR1, ARA1, ARD, ARE2, ARF1, ARF2, ARG1, ARG11, ARG3, ARG4, ARG5,6, ARO9, ARP9, ARR3, ARV1, ASH1, ASM3,
ASR1, ATF1, ATG1, ATG15, ATG9, ATO10, ATO2, ATO5, ATO6, AUR1, AUT7, AVT7, AYR1, AYR2, BAT22, BBC1, BET4, BIO2, BIO32, BLP1, BMT4, BMT5, BMT7, BNA4, BPH1,
BRO1, BTS1, BUB3, BUD14, BUD2, BUL1, BZZ1, C1_00030C_A, C1_00190C_A, C1_00420W_A, C1_00570C_A, C1_00580W_A, C1_00630W_A, C1_00760W_A, C1_00820W_A, C1_00830W_A, C1_00860W_A, GAC1, C1_01180C_A, C1_01220C_A, C1_01290C_A, C1_01400C_A, C1_01610C_A, C1_01630W_A, C1_01710W_A,
C1_01840C_A, C1_01890C_A, C1_01930W_A, C1_02210W_A, C1_02220C_A, C1_02320C_A, MNN43, PMP5, C1_02730W_A, C1_02740C_A, C1_02780W_A, C1_02800W_A, C1_02950W_A, C1_03140W_A, C1_03270W_A, C1_03330C_A, C1_03510C_A, C1_03720C_A, C1_03750W_A, CIS308, C1_03960C_A, IFD1, C1_04350C_A, C1_04460C_A, C1_04470C_A,
C1_04560W_A, C1_04580C_A, C1_04590W_A, REC8, C1_04700C_A, C1_04800C_A, C1_04930C_A, C1_04940C_A, C1_05010C_A, C1_05150C_A, C1_05160C_A, C1_05370C_A, C1_05440C_A, C1_05450W_A, C1_05480C_A, C1_05690C_A, C1_05980W_A, C1_06000W_A, C1_06200W_A, C1_06220C_A, C1_06390W_A, C1_06410W_A, C1_06490C_A, C1_06750W_A, C1_06860W_A,
C1_06980C_A, C1_07320W_A, C1_07480C_A, C1_07640C_A, C1_07650W_A, C1_07940W_A, C1_07980C_A, OSH2, C1_08340C_A, C1_08780W_A, C1_08800W_A, C1_08820C_A, C1_09000W_A, C1_09060C_A, C1_09070W_A, C1_09220W_A, C1_09310C_A, C1_09340C_A, EFR3, C1_09560C_A, C1_09650W_A, C1_09770W_A, C1_09780C_A, CUB1, C1_09950C_A,
C1_09980C_A, C1_10060C_A, C1_10130W_A, C1_10140C_A, C1_10230C_A, C1_10280C_A, C1_10360C_A, C1_10510W_A, C1_10520W_A, C1_10580C_A, TCB1, C1_11200W_A, C1_11250W_A, C1_11260C_A, C1_11270W_A, C1_11320C_A, C1_11530C_A, C1_11670W_A, C1_11720W_A, C1_11730W_A, C1_11780W_A, C1_11850W_A, C1_11920W_A, C1_11950W_A, C1_12000C_A,
C1_12140W_A, C1_12170C_A, C1_12240C_A, C1_12470W_A, C1_12580W_A, MMS2, C1_12690C_A, C1_12700W_A, C1_12720C_A, C1_12740W_A, C1_12840W_A, C1_12880C_A, C1_13100W_A, C1_13180W_A, C1_13190W_A, C1_13240W_A, C1_13270W_A, C1_13430C_A, C1_13500C_A, C1_13650C_A, C1_13690C_A, C1_13810W_A, C1_14020W_A, C1_14030W_A, C1_14060W_A,
C1_14170W_A, C1_14180W_A, C1_14190C_A, C2_00230W_A, C2_00360C_A, C2_00510W_A, C2_00600C_A, C2_00640W_A, C2_00690W_A, C2_00740C_A, C2_00750W_A, C2_00760C_A, C2_00770W_A, C2_00920W_A, C2_00940W_A, C2_01250W_A, C2_01310W_A, C2_01650W_A, C2_01660C_A, C2_01750C_A, C2_01920C_A, C2_01930C_A, C2_01960C_A, C2_02130C_A, C2_02390W_A,
C2_02650C_A, ECS3, C2_02750C_A, C2_02910W_A, C2_02920W_A, C2_03110W_A, C2_03140C_A, C2_03150C_A, C2_03290W_A, C2_03420C_A, C2_03500W_A, C2_03530W_A, MNN41, C2_03760C_A, C2_04000C_A, C2_04110W_A, RIM111, C2_04340C_A, C2_04480W_A, C2_04610C_A, C2_04620W_A, C2_04670W_A, C2_04740C_A, C2_04850C_A, C2_05060C_A,
ECS2, OSH4, C2_05810W_A, C2_05820W_A, C2_05860C_A, C2_06490W_A, C2_06510W_A, C2_06530W_A, CIS302, SKY2, C2_06610C_A, C2_06710W_A, ZTA1, C2_07220W_A, C2_07250C_A, C2_07280W_A, C2_07630C_A, C2_07640W_A, C2_07720C_A, C2_08170W_A, C2_08260W_A, C2_08340C_A, C2_08390W_A, C2_08400C_A, C2_08460C_A,
C2_08510W_A, C2_08620W_A, C2_08690C_A, C2_08700C_A, C2_08740W_A, C2_08750W_A, C2_08830W_A, IRF1, C2_08910C_A, C2_08920W_A, C2_08950W_A, C2_09030W_A, C2_09050C_A, C2_09070C_A, C2_09420W_A, C2_09560C_A, C2_09590C_A, C2_09710C_A, C2_09760W_A, C2_09810C_A, C2_09820W_A, C2_09850C_A, C2_09860C_A, C2_09880C_A, C2_09970C_A,
C2_09980W_A, C2_10050W_A, C2_10130W_A, ECS1, C2_10170C_A, C2_10330C_A, C2_10600W_A, C2_10630W_A, C2_10870W_A, C3_00050C_A, C3_00100W_A, C3_00120W_A, C3_00130C_A, C3_00140W_A, C3_00150W_A, C3_00160C_A, C3_00170C_A, C3_00190W_A, C3_00210C_A, C3_00230C_A, C3_00270C_A, C3_00300W_A, C3_00310C_A, C3_00340W_A, C3_00360W_A,
C3_00380C_A, C3_00390W_A, C3_00400C_A, C3_00420W_A, C3_00440W_A, C3_00450C_A, C3_00470W_A, C3_00500C_A, C3_00510W_A, C3_00520W_A, C3_00530C_A, C3_00590W_A, C3_00610W_A, C3_00620C_A, C3_00630W_A, C3_00640W_A, C3_00790W_A, C3_00830C_A, EIS1, C3_00890C_A, C3_00910W_A, C3_00940W_A, C3_00950C_A, C3_00990C_A, C3_01020W_A,
C3_01060W_A, C3_01070C_A, C3_01090W_A, C3_01100W_A, MNE1, C3_01130C_A, C3_01140W_A, C3_01150C_A, C3_01170W_A, C3_01180C_A, C3_01190C_A, C3_01210C_A, C3_01220W_A, C3_01230C_A, C3_01260C_A, C3_01280W_A, C3_01310W_A, C3_01340W_A, C3_01420C_A, C3_01440C_A, C3_01510W_A, C3_01520C_A, C3_01540W_A, C3_01570W_A, C3_01590W_A,
C3_01610W_A, C3_01620W_A, C3_01660W_A, C3_01690W_A, C3_01720C_A, SCM3, C3_01790C_A, C3_01800C_A, C3_01820W_A, PAL1, C3_01900C_A, PMP3, C3_01940C_A, C3_01950C_A, C3_01970C_A, C3_02010C_A, C3_02030W_A, C3_02060W_A, C3_02070C_A, C3_02080W_A, C3_02090C_A, C3_02120W_A, C3_02140C_A, PSP2, C3_02190C_A,
C3_02200W_A, C3_02210C_A, C3_02260C_A, C3_02270W_A, C3_02290W_A, C3_02330C_A, C3_02340W_A, C3_02350W_A, C3_02360C_A, C3_02390W_A, C3_02410C_A, PET111, STH1, YSY6, C3_02570W_A, C3_02580C_A, C3_02630C_A, C3_02660W_A, C3_02670W_A, C3_02690C_A, C3_02710W_A, C3_02720W_A, C3_02750W_A, C3_02760C_A, C3_02770C_A,
